MNXR179524: RXN-8262

Reaction: S-adenosyl-L-homocysteine (MNXM1102167) + isorhamnetin (MNXM8774) = S-adenosyl-L-methionine (MNXM1363767) + CPD-520 (MNXM507048)
Not balanced or not checked.

The same reaction in each source database:
- ModelSEED rxn30948 (RXN-8262; reac_1018): S-Adenosyl-L-methionine + CPD-520 = S-Adenosyl-homocysteine + Isorhamnetin
